Pathway: D-alanine biosynthesis
Organism: Wigglesworthia glossinidia brevipalpis

Class: Amino-acid biosynthesis

Sub-pathway: D-alanine from L-alanine
Step 1 of 1: Alanine racemase, gene alr (WIGBR3760), UniProt Q8D2H8, EC 5.1.1.1
  L-alanine = D-alanine [RHEA:20249]
  Cofactors: pyridoxal 5'-phosphate
  Evidence for the pathway: by sequence model
